decabromodiphenyl ethane
Ctenopharyngodon idella, Comparative Toxicogenomics Database, MeSH C491509

Decabromodiphenyl ethane results in increased expression of mRNA:
- MIR10A, MIR10B, MIR10D, MIR155, MIR182, MIR205, MIR-276A, MIR34A, MIR96, MIR-BAN (PMID 27266303)

Decabromodiphenyl ethane results in decreased expression of mRNA:
- MIR101B, MIR144 (PMID 27266303)
